MNXR190946: Pyrophasphatase (dephospho-CoA)

Reaction: 3'-dephospho-CoA + H2O = 2 H(+) + (R)-4'-phosphopantetheine + AMP
Mass and charge balanced.
Compounds:
- 3'-dephospho-CoA (MNXM1104543; chebi:57328), C21H33N7O13P2S, charge -2, SMILES CC(C)(COP(=O)([O-])OP(=O)([O-])OC[C@H]1O[C@@H](N2C=NC3=C2N=CN=C3N)[C@H](O)[C@@H]1O)[C@@H](O)C(=O)NCCC(=O)NCCS
- H2O (WATER; mnx:WATER), H2O, charge 0, SMILES [H]O[H]
- H(+) (MNXM1; mnx:PROTON), H, charge 1, SMILES [H+]
- (R)-4'-phosphopantetheine (MNXM373; chebi:61723), C11H21N2O7PS, charge -2, SMILES CC(C)(COP(=O)([O-])[O-])[C@@H](O)C(=O)NCCC(=O)NCCS
- AMP (MNXM728294; chebi:456215), C10H12N5O7P, charge -2, SMILES NC1=NC=NC2=C1N=CN2[C@@H]1O[C@H](COP(=O)([O-])[O-])[C@@H](O)[C@H]1O
EC numbers: 3.6.1.9 (nucleotide diphosphatase)

The same reaction in each source database:
- BiGG DPCOAPP (Pyrophasphatase (dephospho-CoA)): AMP C10H12N5O7P + 2 H+ + Pantetheine 4'-phosphate = Dephospho-CoA + H2O H2O
- BiGG DPCOAPPe (Pyrophasphatase (dephospho-CoA, extracellular)): AMP C10H12N5O7P + 2 H+ + Pantetheine 4'-phosphate = H2O H2O + Dephospho-CoA
- KEGG R03036 (dephospho-CoA nucleotidohydrolase): Dephospho-CoA + H2O <=> Pantetheine 4'-phosphate + AMP
- ModelSEED rxn02176 (Dephospho-CoA nucleotidohydrolase; R03036): H2O + Dephospho-CoA = AMP + 2 H+ + Phosphopantetheine
- VMH DPCOAPPe: Water + Dephospho-CoA => 2 h + AMP + Pantetheine 4-phosphate
- VMH r0591: Water + Dephospho-CoA => 2 h + AMP + Pantetheine 4-phosphate
